# hsa-miR-191-3p
Organism: Homo sapiens
Identifier: MIMAT0001618

Regulation collected from pathway and interaction resources:
- HIF1A (Hypoxia-inducible factor 1-alpha) induces transcription of hsa-miR-191-3p [TransmiR; PMID 25119596, 25867965]
- EGR1 (Early growth response protein 1) regulates transcription of hsa-miR-191-3p [TransmiR; PMID 20811575]
- EPAS1 (Endothelial PAS domain-containing protein 1) induces transcription of hsa-miR-191-3p [TransmiR; PMID 25867965]
- ESR1 (Estrogen receptor) induces transcription of hsa-miR-191-3p [TransmiR; PMID 23542418]
- TP53 (Cellular tumor antigen p53) induces transcription of hsa-miR-191-3p [TransmiR; PMID 24256616]